Binetrakin (USAN/INN)
KEGG drug D03117

Properties
  Type: Peptide
  Sequence: HKCDITLQEI IKTLNSLTEQ KTLCTELTVT DIFAASKNTT EKETFCRAAT VLRQFYSHHE KDTRCLGATA QQFHRHKQLI RFLKRLDRNL WGLAGLNSCP VKEANQSTLE NFLERLKTIM REKYSKCSS (Disulfide bridge: 3-127, 24-65, 46-99)

Efficacy
  Antineoplastic, Antirheumatic, Immunomodulator

Targets
  IL4

Pathways of the targets
  Cytokine-cytokine receptor interaction (hsa04060)
  PI3K-Akt signaling pathway (hsa04151)
  JAK-STAT signaling pathway (hsa04630)
  Fc epsilon RI signaling pathway (hsa04664)

Classification
  Target-based classification of drugs > Cytokines and receptors > Cytokines > Interleukins > IL4

Comment
  interleukin 4 (IL4) analog
  Treatment of gastrointestinal carcinoma, rheumatoid arthritis and dendritic cell activation (immunomodulatory activities on B cells, macrophages, eosinophils and other hematopoietic cells)

Cross-references
  CAS: 207137-56-2
  PubChem: 17397272
